MEF2A (Homo sapiens): relations recorded in PhosphoSitePlus

MEF2A has its phosphorylation controlled by CDK5 [PMID 12586839, 12691662, 15340086, 16484498, 21983960, 22424773 and 8 more]; CSNK2A1 [PMID 12586839]; MAPK14 [PMID 9858528, 10849446, 12586839, 12691662, 15340086, 16484498 and 18 more]; MAPK7 [PMID 9858528, 10849446, 38113141].
MEF2A has its state changed by MAPK14 [PMID 9069290, 9858528, 9988769, 10330143, 10805738, 10849446 and 22 more].